Localization of A2A receptors within the striatum
Adenosine 2A Receptor Antagonists for the Treatment of Motor Symptoms in Parkinson's Disease. Emmanuelle Pourcher, et al. Mov Disord Clin Pract. 2015 Dec;2(4):331-340. PMC6178748, F1

Localization of A2A receptors within the striatum. A2A receptors are expressed on cortical projection neurons contacting striatal projection neurons of the direct pathway, where they form dimers with adenosine 1 (A1) receptors. A2A receptors are also encountered on striatal projection neurons of the indirect pathway, where they form dimers with dopamine D2, mGlu5, and CB1 receptors. Modified from a previous work.
